UMP biosynthesis via de novo pathway in Burkholderia mallei (strain NCTC 10247)

Class: Pyrimidine metabolism

Sub-pathway: (S)-dihydroorotate from bicarbonate
Step 2 of 3: Aspartate carbamoyltransferase catalytic subunit, gene pyrB (BMA10247_1856), UniProt A3MMA7, EC 2.1.3.2
  carbamoyl phosphate + L-aspartate = N-carbamoyl-L-aspartate + phosphate + H(+) [RHEA:20013]
  Function: Catalyzes the condensation of carbamoyl phosphate and aspartate to form carbamoyl aspartate and inorganic phosphate, the committed step in the de novo pyrimidine nucleotide biosynthesis pathway.
  Evidence for the pathway: by sequence model

Sub-pathway: orotate from (S)-dihydroorotate (quinone route)
Step 1 of 1: Dihydroorotate dehydrogenase (quinone), gene pyrD (BMA10247_0768), UniProt A3MJ98, EC 1.3.5.2
  (S)-dihydroorotate + a quinone = orotate + a quinol [RHEA:30187]
  Cofactors: FMN
  Location: Cell membrane; Peripheral membrane protein
  Function: Catalyzes the conversion of dihydroorotate to orotate with quinone as electron acceptor.
  Evidence for the pathway: by sequence model
